Reaction: adenosylcob(III)inamide-GDP + 5-methoxybenzimidazole ribotide phosphate = GMP + 2 H(+) + 5-methoxybenzimidazolylcobamide
Mass and charge balanced.

The same reaction in each source database:
- MetaCyc: adenosylcobinamide-GDP + 5-methoxybenzimidazole ribotide phosphate => Coalpha-[alpha-(5-methoxybenzimidazolyl)]-Cobeta-adenosylcobamide 5'-phosphate + GMP + H+
- ModelSEED: Adenosylcobinamide-GDP + 5-methoxybenzimidazole ribotide phosphate = H+ + GMP + 5-methoxybenzimidazolylcobamide

Names: adenosylcobinamide-GDP ribazoletransferase
EC numbers: 2.7.8.26 (adenosylcobinamide-GDP ribazoletransferase)
Source identifiers: MetaCyc RXN-19304, ModelSEED rxn44147
MetaNetX MNXR185566
